HIF regulation and function on POMC
Metabolic Regulation of Hypoxia-Inducible Factors in Hypothalamus. Dan Du, et al. Front Endocrinol (Lausanne). 2021;12:650284. PMC7984363, Figure 2

HIF regulation and function on POMC. PI3K pathway, HIF-PHD-VHL pathway and mTOR/NF-kB/HIF pathway all participates in regulation of HIF. Crosstalk among these pathways is not completely clear. PI3K, mTOR, and NF-kB can increase expression of HIF, while PHD negatively regulate HIF and promote its degradation with VHL as a cofactor. Hypoxia among adipocytes caused by obesity downregulated the activity of PHDs. HIF works as one of the activators of POMC gene that prevent food intake. Whether the feedback from IRS to PIP3 and the function from AKT to NF-kB can finally influence the activity of HIF is not clear and demand further study. Whether these upstream activated HIF can activate all the functional effects of POMC has not been directly stated in previous articles, and it is for further study.

Candidate Homo sapiens genes, from OCR of the figure and alias matching: TNF, AGRP, TSC2, TSC1, RHEB, MC4R, EIF4E, POMC, NPY, VHL
